UDP-α-D-glucuronate biosynthesis (from myo-inositol)

Organisms with evidence: Arabidopsis thaliana, Lathyrus oleraceus
Source: MetaCyc

Identifier: PWY-4841
Synonyms: UDP-α-D-glucuronate biosynthesis (from myo-inositol); UDP-D-GlcA biosynthesis; UDP-D-glucuronic acid biosynthesis; inositol oxidation pathway
Pathway class: Cyclitol Degradation; UDP-sugar Biosynthesis
Linked pathways: UDP-α-D-glucuronate -> UDP-alpha-D-galacturonate biosynthesis I (from UDP-D-glucuronate) -> UDP-alpha-D-xylose biosynthesis
Expected taxonomic range: Embryophyta
Key reactions: myo-inositol oxygenase

Reactions in order:
1. oxygen + myo-inositol => aldehydo-D-glucuronate + H+ + H2O (EC 1.13.99.1; MYO-INOSITOL-OXYGENASE-RXN)
   enzyme: myo-inositol oxygenase [Arabidopsis thaliana], encoded by MIOX1 (At1g14520), MIOX4 (At4g26260), MIOX2
   enzyme: myo-inositol oxygenase, gene not recorded
2. aldehydo-D-glucuronate <=> D-glucopyranuronate (RXN-14693; spontaneous)
3. D-glucopyranuronate + ATP => α-D-glucuronate 1-phosphate + ADP + H+ (EC 2.7.1.43; GLUCURONOKINASE-RXN)
   enzyme: glucuronokinase, gene not recorded; activated by Mg2+, Co2+, Mn2+
   enzyme: glucuronokinase [Arabidopsis thaliana], encoded by AT3G01640 (At3g01640); cofactors: Mg2+
   enzyme: glucuronokinase, gene not recorded; activated by Mg2+; inhibited by α-D-glucuronate 1-phosphate (competitive), UDP-α-D-glucuronate (competitive), GDP, ADP
4. H+ + α-D-glucuronate 1-phosphate + UTP <=> UDP-α-D-glucuronate + diphosphate (EC 2.7.7.44; 2.7.7.44-RXN)
   enzyme: UDP-D-glucuronate pyrophosphorylase, gene not recorded; activated by Mg2+
   enzyme: glucuronate-1-phosphate uridylyltransferase [Arabidopsis thaliana], encoded by AT5G52560 (At5g52560)
   enzyme: UDP-D-glucuronate pyrophosphorylase [Pisum sativum], encoded by USP (Q5W915)

Genes (6): MIOX1, MIOX4, MIOX2, AT3G01640, AT5G52560, USP
